MNXR95958: L-Arogenate hydro-lyase

Reaction: CO2 + L-phenylalanine + H2O = H(+) + L-arogenate
Mass and charge balanced.
EC numbers: 4.2.1.51 (prephenate dehydratase); 4.2.1.91 (arogenate dehydratase)

The same reaction in each source database:
- BiGG AROH (L-Arogenate hydro-lyase): CO2 CO2 + H2O H2O + L-Phenylalanine = L-Arogenate
- KEGG R00691 (L-arogenate hydro-lyase (decarboxylating; L-phenylalanine-forming)): L-Arogenate <=> L-Phenylalanine + H2O + CO2
- MetaCyc CARBOXYCYCLOHEXADIENYL-DEHYDRATASE-RXN: H+ + L-arogenate => CO2 + H2O + L-phenylalanine
- Rhea 12536: L-arogenate + H(+) = L-phenylalanine + CO2 + H2O
- SABIO-RK 1071: L-Arogenate = H2O + L-Phenylalanine + CO2
- ModelSEED rxn00490 (L-arogenate hydro-lyase (decarboxylating; L-phenylalanine-forming); L-Arogenate hydro-lyase (decarboxylating); L-arogenate hydro-lyase (decarboxylating; L-arogenate hydro-lyase (decarboxylating); L-arogenate hydro-lyase (decarboxylating, L-phenylalanine-forming); L-phenylalanine-forming); R00691; arogenate dehydratase; carboxycyclohexadienyl dehydratase): H+ + Pretyrosine = H2O + CO2 + L-Phenylalanine
- ModelSEED rxn19253 (L-arogenate hydro-lyase (decarboxylating); CARBOXYCYCLOHEXADIENYL-DEHYDRATASE-RXN.d; L-Arogenate hydro-lyase (decarboxylating); L-arogenate hydro-lyase (decarboxylating; L-arogenate hydro-lyase (decarboxylating, L-phenylalanine-forming); L-phenylalanine-forming); arogenate dehydratase; carboxycyclohexadienyl dehydratase): H+ + Pretyrosine = H2O + CO2 + L-Phenylalanine
- VMH AROH: h + L-Arogenate => Water + Carbon dioxide + L-phenylalanine
